Caption: Model for PoRal2 roles during surface signaling transduction and appressorium formation in P. oryzae. PoRal2 interacts with Smo1, Scd1, and Mst50 to regulate the activation of the Mst11-Mst7-Pmk1 MAPK pathway by Ras2, thereby controlling the appressorium formation and invasive growth process.
Paper: PoRal2 Is Involved in Appressorium Formation and Virulence via Pmk1 MAPK Pathways in the Rice Blast Fungus Pyricularia oryzae. Yingmin Qu, et al. Front Plant Sci. 2021;12:702368. PMC8473790, F8
Pathway figure: PoRal2 Is Involved in Appressorium Formation and Virulence via Pmk1 MAPK Pathways in the Rice Blast Fungus Pyricularia oryzae
